“Component–gene–pathway” network
The Optimization Design of Macrophage Membrane Camouflaging Liposomes for Alleviating Ischemic Stroke Injury through Intranasal Delivery. Tianshu Liu, et al. Int J Mol Sci. 2024 Mar;25(5). PMC10931763, F8

“Component–gene–pathway” network. The blue arrow represents the signaling pathway; the green hexagon represents the component; the red circle represents the target; and the edges represent interactions between compounds, target proteins, and signaling pathways. The larger the node, the greater the degree value

Text mining of the figure suggests these Homo sapiens genes: RB1, EGFR, VDR, PLG, PTGS2, CSF1R, STAT3, DRD2, CASP3, ITGA4, FGFR1, PIK3CA, NTRK1, DRD1, PPARG, AKT1, MMP1, IL2, BCL2L1, CTSB, CYP2D6, JUN, HTR2B, VEGFA, HPSE, PPARA, TERT, ADRB2, MMP13, HTR2A, IGF1R, TRPV1, MMP9, NTRK2, S1PR1, PDE4D, NR3C1
